Text mining of the figure suggests these Drosophila melanogaster genes: On, Taz, cal, kibra, as, mats, sav, wts, Diap1
Text mining of the figure suggests these Homo sapiens genes: PTPN14, CA1, CTNNB1, NF2

Caption: Major milestones in the development of the Hippo signaling pathway. A timeline spanning 1995 to 2013 focuses on the discovery of the components and processes of the Hippo signaling pathway (below timeline), illustrated by representative pathway figures that grow in complexity and detail (above timeline). The events depicted in gray below the timeline were collected mostly from Kim et al. []. Drosophila and human orthologs are Wts:LATS1/2, Sav:SAV1, Hpo:MST1/MST2(STK3), Mer:NF2, Fat: FAT1, Ex: FRMD6, Yorkie/Yki:YAP(YAP1)/TAZ(WWTR1), Sd:TEAD1-4, Kibra:WWC1
Paper: Pathway information extracted from 25 years of pathway figures. Kristina Hanspers, et al. Genome Biol. 2020;21:273. PMC7649569, F3
Pathway figure: Major milestones in the development of the Hippo signaling pathway
